# STK35
Type: protein
Organism: Homo sapiens
Identifier: Q8TDR2
Protein name: Serine/threonine-protein kinase 35

Curated causal relations that act on it:
CTDSPL2 (CTD small phosphatase-like protein 2) stabilizes STK35 by dephosphorylation at Ser413 (NVNKYWLsSACGSDF), Ser385 (KVADFGLsKVCAGLA).
  Evidence (PMID 35021089; Homo sapiens, HEK-293T cell): We found that peptides corresponding to phosphoserines 194 and 216 of PDIK1L (S385 and S413 of STK35) were efficiently dephosphorylated by SCP4, whereas no activity was detected for the other two phosphopeptides (Figure 6D).